Reaction: (-)-matairesinol,[reduced NADPH---hemoprotein reductase]:oxygen oxidoreductase (methylenedioxy-bridge-forming)
KEGG reaction R11222

## Equation
Matairesinol + [Reduced NADPH---hemoprotein reductase] + Oxygen <=> Pluviatolide + [Oxidized NADPH---hemoprotein reductase] + 2 H2O

## Compounds
* H2O (C00001, H2O)
* Oxygen (C00007, O2)
* [Reduced NADPH---hemoprotein reductase] (C03024)
* [Oxidized NADPH---hemoprotein reductase] (C03161)
* Matairesinol (C10682, C20H22O6)
* Pluviatolide (C21191, C20H20O6)

## Substrate-product pairs
* Matairesinol / Pluviatolide (RC00925)

## Pathways
* Biosynthesis of various plant secondary metabolites (map00999)
* Metabolic pathways (map01100)
* Biosynthesis of secondary metabolites (map01110)

## Modules
* Podophyllotoxin biosynthesis, coniferyl alcohol => podophyllotoxin (M00902)

## Enzymes
* 1.14.21.12 Transferred to (EC 1.14.19.72)

## Orthologs
* (-)-pluviatolide synthase (CYP719A23_24, K21207)

## Cross-references
* RHEA: 49087
